Reaction: 4'-O-Desmethylpapaveroxine <=> Narcotoline hemiacetal
KEGG reaction R11695

Equation:
4'-O-Desmethylpapaveroxine <=> Narcotoline hemiacetal

Compounds:
- 4'-O-Desmethylpapaveroxine (C21599, C21H23NO7)
- Narcotoline hemiacetal (C21600, C21H23NO7)

Pathways:
- Isoquinoline alkaloid biosynthesis (map00950)
- Biosynthesis of secondary metabolites (map01110)

Comment:
- spontaneous
